Amino sugar and nucleotide sugar metabolism in Mycobacterium tuberculosis
Subsystem of Rienksma2014 - Genome-scale constraint-based metabolic model of M.tuberculosis (BioModels MODEL1411110000), a genome-scale metabolic model of Mycobacterium tuberculosis. It holds 6 reactions and 4 genes.

- Phosphoenolpyruvate + UDP-N-acetyl-D-glucosamine <=> Orthophosphate + UDP-N-acetyl-3-(1-carboxyvinyl)-D-glucosamine in the cytoplasm. R00660 (EC 2.5.1.7), encoded by Rv1315.
- H+ + NADPH + UDP-N-acetyl-3-(1-carboxyvinyl)-D-glucosamine => NADP+ + UDP-N-acetylmuramate in the cytoplasm. R03192 (EC 1.1.1.158), encoded by Rv0482.
- alpha-D-Glucosamine 1-phosphate <=> D-Glucosamine 6-phosphate in the cytoplasm. R02060 (EC 5.4.2.10), encoded by Rv3068c.
- Water + D-Glucosamine 6-phosphate <=> NH3 + D-Fructose 6-phosphate in the cytoplasm. R00765 (EC 3.5.99.6), no gene assigned.
- Water + N-Acetyl-D-glycosamine 6-phosphate <=> Acetate + D-Glucosamine 6-phosphate in the cytoplasm. R02059 (EC 3.5.1.25), encoded by Rv3332.
- Acetyl-CoA + alpha-D-Glucosamine 1-phosphate <=> Coenzyme A + N-Acetyl-alpha-D-glucosamine 1-phosphate in the cytoplasm. R05332 (EC 2.3.1.157), no gene assigned.

Genes: Rv0482, Rv1315, Rv3068c, Rv3332